Abcg5-Abcg8 (ATP-binding cassette sub-family G member 5, Q99PE8, Q9DBM0), Mus musculus
============================================================

Lipid metabolism enzyme curated in SwissLipids (SLC:000000016). Curated reactions: 2.

1. cholesterol + ATP + H2O => phosphate + H+ + ADP + cholesterol (RHEA:39052)
2. H2O + (24R)-ethylcholest-5-en-3beta-ol + ATP => ADP + H+ + phosphate + (24R)-ethylcholest-5-en-3beta-ol (RHEA:39104)